Pathway figure: Systemic stress signalling: understanding the cell non-autonomous control of proteostasis
Paper: Systemic stress signalling: understanding the cell non-autonomous control of proteostasis. Rebecca C. Taylor, et al. Nat Rev Mol Cell Biol. ;15(3):211-217. PMC5922984, F4
Automatic matches of the figure's words to Caenorhabditis elegans gene names (unchecked): daf-2, daf-16, mdt-15, daf-9, daf-12, kri-1, pha-4, nhr-80, fat-6

Caption: A | Insulin-like signalling. Aa | In Caenorhabditis elegans, reduced activity of the abnormal dauer formation 2 (DAF-2) insulin-receptor homologue in neurons results in activation of the DAF-16 insulin-like signalling transcription factor in intestinal and muscle cells. Activation of DAF-16 may occur through two mechanisms: changes in insulin-like peptide release and/or a novel forkhead box O (FOXO)–FOXO signalling pathway, which both lead to upregulation of different sets of DAF-16 target genes. DAF-16 activation in intestinal cells results in extended longevity, whereas DAF-16 activation in muscle cells leads to improvements in proteostasis. Bidirectional communication of DAF-16 activity between these tissues depends on the transcriptional co-regulator mediator 15 (MDT-15). Ab | In Drosophila melanogaster, activity of Foxo causes an increase in activity of the Foxo target 4E-BP, a regulator of translation. 4E-BP activity improves muscle cell proteostasis and delays muscle decline, which is mediated in part by autophagy. Moreover, 4E-BP activity results in changes in feeding behaviour, which alters insulin-like peptide release and therefore the regulation of Foxo activity and proteostasis in distal tissues, and ultimately influences longevity. Activation of Foxo in muscle cells also reduces activin signalling, which leads to an increase in autophagy, improved proteostasis and a reduction in insulin-like peptide release from the brain. Finally, mitochondrial stress activates the mitochondrial unfolded protein response (UPRmt) in muscles, increasing proteostasis and the release of an insulin-binding protein, Ecdysone-inducible gene L2 (ImpL2), which reduces systemic insulin circulation and increases longevity. B | Gonadal signalling in C. elegans. Loss of germline stem cells activates signalling pathways involving DAF-12, DAF-9 and krev interaction trapped/cerebral cavernous malformation 1 (KRI-1) that upregulate or downregulate multiple pathways in distal cells to increase longevity (for example, target of rapamycin (TOR)). Proteostasis and stress resistance are also increased, and this is at least in part mediated by an increase in proteasome activity through DAF-16-mediated upregulation of the proteasome subunit regulatory particle non-ATPase 6 (RPN6). Solid arrows indicate direct regulatory interactions, dashed arrows represent regulation that may be indirect. Black arrows indicate pathways that regulate longevity and proteostasis; grey arrows indicate pathways known to influence lifespan, but that are not currently known to modify proteostasis. FAT, fatty acid desaturase; NHR, nuclear hormone receptor; PHA, defective pharynx development.
